anthranilate synthase

Organism: Escherichia coli K-12

Reactions catalysed
Chorismate + L-Glutamine => L-Glutamic acid + Pyruvic acid + Hydrogen Ion + 2-Aminobenzoic acid

Reactions it takes part in
Anthranilate synthase component 1 + Anthranilate phosphoribosyltransferase => anthranilate synthase

Subunits
Anthranilate synthase component 1 (trpE, UniProt P00895), 2 copies, EC 4.1.3.27. Involved in biosynthetic process. Chorismate + L-glutamine = anthranilate + pyruvate + L-glutamate.
Anthranilate synthase component II (trpD, UniProt P00904), 2 copies, EC 4.1.3.27; 2.4.2.18. Involved in anthranilate phosphoribosyltransferase activity. Chorismate + L-glutamine = anthranilate + pyruvate + L-glutamate.